Pathway figure: Single Catalyst for Promoting Reverse Processes: Synthesis and Chemical Degradation of Polylactide
Paper: A Single Catalyst for Promoting Reverse Processes: Synthesis and Chemical Degradation of Polylactide. Federica Santulli, et al. ChemSusChem. 2021 Dec 17;14(24):5470-5475. PMC9298063, S1

Caption: Alcoholysis of PLA via random scission of the chains (pathway A) or by chain‐end cutting (pathway B).
